Candidate Homo sapiens genes, from OCR of the figure and alias matching: TXNRD3, CHIA, WDTC1, MFAP1, AADAC

Caption: Chitin metabolic pathway of T. kodakarensis. Chitin is converted into N-,N′-diacetylchitobiose, (GlcNAc)2, by extracellular chitinase (ChiA) encoded by the TK1765 gene. An ABC transporter (DppABCDF) encoded by the genes at locus TK1756 to TK1760 may allow (GlcNAc)2 to enter into the cell, where deacetylation of the nonreducing end occurs by diacetylchitobiose deacetylase (Dac) encoded by the TK1764 gene. Exo-β-d-glucosaminidase (GlmA) encoded by the TK1754 gene hydrolyzes the product (GlcN-GlcNAc) to glucosamine (GlcN) and N-acetylglucosamine (GlcNAc). Dac further converts GlcNAc to GlcN with release of one more acetate. In T. kodakarensis, there is no homolog for GlcN kinase (GlcNK) that produces glucosamine 6-phosphate (GlcN6P), but this reaction is thought to be performed by an ADP-dependent glucokinase encoded by the TK1110 gene. GlcN6P is further deaminated, leaving ammonium, by GlcN6P deaminase (GlmD) encoded by the TK1755 gene. The fructose 6-phosphate (F6P) formed in this reaction further enters into the glycolytic pathway. Tgr is a transcriptional repressor for glycolytic genes including TK1110 (green arrows with minus signs represent effects of Tgr on transcriptional repressions of glycolytic genes).
Paper: Engineering of the Hyperthermophilic Archaeon Thermococcus kodakarensis for Chitin-Dependent Hydrogen Production. Mehwish Aslam, et al. Appl Environ Microbiol. 2017 Aug 1;83(15):e00280-17. PMC5514669, FIG 1
Pathway figure: Chitin metabolic pathway of T
